NADP synthesis

Organism: Babesia bovis T2Bo
Source: Library of Apicomplexan Metabolic Pathways (LAMP)

Enzymes:
- NAD+ kinase; EC Number: 2.7.1.23; Gene id: BBOV_IV003360

Nicotinic acid (anionic form: nicotinate) is also known as niacin or vitamin B3. Nicotinamide is the amide derivative of nicotinic acid. Nicotinate and nicotinamide are essential for organisms as the precursors for generation of coenzymes, NAD+ and NADP+, which are essential for redox reactions and carry electrons from one reaction to another. They therefore exist in oxidised (NAD(P)+) and reduced (NAD(P)H) forms. These coenzymes are crucial for many metabolic pathways including glycolysis, TCA cycle, pentose phosphate cycle, fatty acid biosynthesis and metabolism pathways and many others. The apicomplexans such as Plasmodium falciparum and Toxoplasma gondii cannot synthesise nicotinate and nicotinamide de novo, but, they can salvage it from host or extracellular medium. These organisms can incorporate salvaged vitamin B3 derivatives to synthesise NAD+ and NADP+. In contrast, Cryptosporidium and Piroplasma species do not possess the genes for the enzymes catalysing synthesis of NAD+ from nicotinate and nicotinamide. Piroplasma species possess NAD+ kinase suggesting that they salvage NAD+ from host and convert it to NADP+.
